CD38 coordinates with NFKB to promote cochlear inflammation in NIHL
CD38 Coordinates with NF-κB to Promote Cochlear Inflammation in Noise-Induced Hearing Loss: the Protective Effect of Apigenin. Da Liu, et al. Mol Neurobiol. 2024 Dec 27;62(5). PMC11953141, F9

CD38 coordinates with NF-κB to promote cochlear inflammation in NIHL. As the closest immune cell to organ of Corti, activated macrophages can express CD38 and consume NAD in organ of Corti, causing NAD + metabolism dysfunction and ultimately leads to cochlear inflammation. In this process, inflammatory factors such as IL-1, IL-6, and TNF-α promoted the activation of NF-κB signaling pathway, forming a positive feedback cycle
